Organism: Mus musculus

Receptors in cell-cell communication lists:
- Cmklr2 (Chemerin-like receptor 2): listed by ConnectomeDB2025, OmniPath ligrecextra; PMID 29799787
- Gpr160 (Probable G protein-coupled receptor 160): listed by ConnectomeDB2025; PMID 29799787
- Nrxn1 (Neurexin-1): listed by ConnectomeDB2025; PMID 32706374

Ligand: Tafa1
Protein name: Chemokine-like protein TAFA-1